Caption: Biochemistry of myosin, the Rho kinase pathway, and maintenance of tone. Myosin light-chain kinase (MLCK), acting through Ca+2 and calmodulin (Ca4CaM), is responsible for phosphorylation of myosin. Phosphorylated myosin interacts with actin to increase smooth muscle tone. This maintains the penis in a detumescent state. Conversely, myosin phosphatase (MP) dephosphorylates myosin to reduce tone. Rho kinase, in combination with ATP, prevents phosphorylation of MP, thereby maintaining the latter molecule in the inactive state. Thus, constant tone is maintained even in the absence of NE. This may explain how the penis is kept in the detumescent state. Rho kinase inhibitors in vivo and in vitro relax cavernous smooth muscle, raise intracavernous pressure, and trigger penile erection. A variety of signal transduction pathways (shown) are responsible for maintaining a constitutive increase in Rho kinase. Gq, G-protein; PLC, phospholipase C; PiP2, inositol biphosphate; DAG, diacyl glycerate; SR, sarcoplasmic reticulum; PKC, protein kinase C; GEF, guanine nucleotide exchange factor; Aa, arachadonic acid; RLC, regulatory light chain; GDP, guanidine diphosphate; Y-27632, selective inhibitor of Rho kinase. Reproduced from Somlyo and Somlyo, with permission from the publisher, Cambridge University Press.
Paper: Pharmacologic Treatment of Erectile Dysfunction. William D Steers. Rev Urol. 2002;4(Suppl 3):S17-S25. PMC1476024, Figure 3
Pathway figure: Biochemistry of myosin, the Rho kinase pathway, and maintenance of tone
